One subsystem of RECON1, a genome-scale metabolic model of Homo sapiens: 6 reactions and 4 genes.

1. Catalase, EC 1.11.1.21, 1.11.1.6
   2 Hydrogen peroxide -> 2 H2O + O2  (mitochondria)
   Genes: CAT
   Rhea 20309, 20310; KEGG R00009; MetaNetX MNXR96455

2. Superoxide dismutase, EC 1.15.1.1
   2 H+ + 2 Superoxide anion -> Hydrogen peroxide + O2  (cytosol)
   Genes: SOD1
   Rhea 20696, 20699; KEGG R00275; MetaNetX MNXR104498

3. Superoxide dismutase, extracellular, EC 1.15.1.1
   2 H+ + 2 Superoxide anion -> Hydrogen peroxide + O2  (extracellular space)
   Genes: SOD3
   Rhea 20696, 20699; KEGG R00275; MetaNetX MNXR104498

4. Superoxide dismutase, EC 1.15.1.1
   2 H+ + 2 Superoxide anion -> Hydrogen peroxide + O2  (mitochondria)
   Genes: SOD2
   Rhea 20696, 20699; KEGG R00275; MetaNetX MNXR104498

5. Superoxide dismutase, nuclear, EC 1.15.1.1
   2 H+ + 2 Superoxide anion -> Hydrogen peroxide + O2  (nucleus)
   Genes: SOD1
   Rhea 20696, 20699; KEGG R00275; MetaNetX MNXR104498

6. Superoxide dismutase, peroxisome, EC 1.15.1.1
   2 H+ + 2 Superoxide anion -> Hydrogen peroxide + O2  (peroxisome/glyoxysome)
   Genes: SOD1
   Rhea 20696, 20699; KEGG R00275; MetaNetX MNXR104498

Subsystem: ROS Detoxification